Reactions and enzymes of one metabolic pathway
- UDP-N-acetylglucosamine 2-epimerase (non-hydrolysing) (EC 5.1.3.14) [Escherichia coli K-12 wecB; Bacillus subtilis subsp. subtilis str. 168 mnaA]: UDP-N-acetyl-alpha-D-glucosamine = UDP-N-acetyl-alpha-D-mannosamine
   note: possibly intermediate (2-acetamido-D-glucal); natural substrates
   ids: KEGG R00420; MetaCyc UDPGLCNACEPIM-RXN; SABIO-RK 875; BRENDA BR189
- UDP-N-acetylglucosamine-undecaprenyl-phosphate N-acetylglucosaminephosphotransferase (EC 2.7.8.33) [Escherichia coli K-12 wecA; Bacillus subtilis subsp. subtilis str. 168 tagO]: UDP-N-acetyl-alpha-D-glucosamine + ditrans,octacis-undecaprenyl phosphate = UMP + N-acetyl-alpha-D-glucosaminyl-diphospho-ditrans,octacis-undecaprenol
   note: natural substrates
   ids: KEGG R08856; MetaCyc GLCNACPTRANS-RXN; BRENDA BR49478
- UDP-Gal:alpha-D-GlcNAc-diphosphoundecaprenol alpha-1,3-galactosyltransferase (EC 2.4.1.343): UDP-alpha-D-galactose + N-acetyl-alpha-D-glucosaminyl-diphospho-ditrans,octacis-undecaprenol = UDP + alpha-D-Gal-(1->3)-alpha-D-GlcNAc-diphospho-ditrans,octacis-undecaprenol
   note: natural substrates
   ids: MetaCyc RXN-18119; BRENDA BR51966
-  (EC 2.4.1): dTDP-beta-L-rhamnose + alpha-D-Gal-(1rarr3)-alpha-D-GlcNAc-PP-Und = dTDP + alpha-L-Rha-(1rarr2)-alpha-D-Gal-(1rarr3)-alpha-D-GlcNAc-PP-Und + H+
   note: natural substrates
   ids: MetaCyc RXN-21884
-  (EC 2.4.1): dTDP-beta-L-rhamnose + alpha-L-Rha-(1rarr2)-alpha-D-Gal-(1rarr3)-alpha-D-GlcNAc-PP-Und = dTDP + alpha-L-Rha-(1rarr2)-alpha-L-Rha-(1rarr2)-alpha-D-Gal-(1rarr3)-alpha-D-GlcNAc-PP-Und + H+
   note: natural substrates
   ids: MetaCyc RXN-21885
-  (EC 2.4.1): UDP-N-acetyl-alpha-D-mannosamine + alpha-L-Rha-(1rarr2)-alpha-L-Rha-(1rarr2)-alpha-D-Gal-(1rarr3)-alpha-D-GlcNAc-PP-Und = beta-D-ManNAc-(1rarr2)-alpha-L-Rha-(1rarr2)-alpha-L-Rha-(1rarr2)-alpha-D-Gal-(1rarr3)-alpha-D-GlcNAc-PP-Und + UDP + H+
   note: natural substrates
   ids: MetaCyc RXN-22192
- no enzyme assigned: beta-D-ManNAc-(1rarr2)-alpha-L-Rha-(1rarr2)-alpha-L-Rha-(1rarr2)-alpha-D-Gal-(1rarr3)-alpha-D-GlcNAc-PP-Und + H+ = beta-D-ManNAc-(1rarr2)-alpha-L-Rha-(1rarr2)-alpha-L-Rha-(1rarr2)-alpha-D-Gal-(1rarr3)-alpha-D-GlcNAc-PP-Und + H+
   note: natural substrates
   ids: MetaCyc RXN-22193
-  (EC 2.4.99): beta-D-ManNAc-(1rarr2)-alpha-L-Rha-(1rarr2)-alpha-L-Rha-(1rarr2)-alpha-D-Gal-(1rarr3)-alpha-D-GlcNAc-PP-Und = Escherichia coli serotype O:1B O antigen/Salmonella enterica serotype O:42 O antigen + di-trans,octa-cis-undecaprenyl diphosphate + H+
   note: natural substrates, protein
   ids: MetaCyc RXN-22194
Gene names in square brackets are Swiss-Prot proteins with that EC number.

Pathway: Escherichia coli serotype O:1B/Salmonella enterica serotype O:42 O antigen biosynthesis (MetaCyc pathway; reactions matched in BKMS-react)